# YjiR regulon

Organism: Escherichia coli str. K-12 substr. MG1655
Source: RegPrecise 3
Regulator type: Transcription factor
Size: 1 genes in 1 operons
Method: comparative genomics reconstruction; positions are relative to the first gene's start codon

Regulated operons:
- yjiS. Site: TACAGAT-(17)-TGCAGAT-(13)-GTCTGTA-(23)-ATCTGTA at -136 (score 16.8). Genes: yjiS (b4341): putative cytoplasmic protein of unknown function DUF1127.

Regulator family: GntR/MocR
Regulator locus tag: b4340
Regulog: YjiR - Enterobacteriales
